Relations of Homo sapiens TERB1 in Comparative Toxicogenomics Database, through Pathway Commons

TERB1 is affected by Arsenic [PMID 25304211]; aristolochic acid A [PMID 33212167]; valproic acid [PMID 29154799].